2-(2-cresyl)-4H-1-3-2-benzodioxaphosphorin-2-oxide
Homo sapiens, Comparative Toxicogenomics Database, MeSH C000516

2-(2-cresyl)-4H-1-3-2-benzodioxaphosphorin-2-oxide results in decreased activity of protein:
- APEH, BCHE (PMID 21767566)
- ACHE (PMID 21438623)
- PNPLA6 (PMID 9268605)

2-(2-cresyl)-4H-1-3-2-benzodioxaphosphorin-2-oxide binds to protein:
- BCHE (PMID 23339663)

2-(2-cresyl)-4H-1-3-2-benzodioxaphosphorin-2-oxide results in increased phosphorylation of protein:
- BCHE (PMID 21438623)

Interactions in context:
- 2-(2-cresyl)-4H-1-3-2-benzodioxaphosphorin-2-oxide binds to and results in decreased activity of ACHE protein (PMID 34506764, 38642675)
- alpha-Tocopherol promotes the reaction [2-(2-cresyl)-4H-1-3-2-benzodioxaphosphorin-2-oxide results in decreased activity of ACHE protein] (PMID 34506764)
- 2-(2-cresyl)-4H-1-3-2-benzodioxaphosphorin-2-oxide binds to and results in increased phosphorylation of and results in increased alkylation of ALB protein (PMID 22793878)
- 2-(2-cresyl)-4H-1-3-2-benzodioxaphosphorin-2-oxide binds to and results in decreased activity of BCHE protein (PMID 22898212, 38642675)
- [2-(2-cresyl)-4H-1-3-2-benzodioxaphosphorin-2-oxide binds to and results in decreased activity of BCHE protein] which results in increased abundance of 2-cresol (PMID 22898212)
- [2-(2-cresyl)-4H-1-3-2-benzodioxaphosphorin-2-oxide binds to and results in decreased activity of BCHE protein] which results in increased abundance of salicyl alcohol (PMID 22898212)
- 2-(2-cresyl)-4H-1-3-2-benzodioxaphosphorin-2-oxide results in decreased activity of and results in decreased alkylation of BCHE protein (PMID 21438623)
